cGMP Signalling Mediates Water Sensation (Hydrosensation) and Hydrotaxis in Caenorhabditis elegans
cGMP Signalling Mediates Water Sensation (Hydrosensation) and Hydrotaxis in Caenorhabditis elegans. Wei Wang, et al. Sci Rep. 2016;6:19779. PMC4759535, F5

Hypothesised model of the hydrosensation signalling pathway, i.e., a transmembrane hydrosensory information transduction pathway. The receptor-like guanylate cyclase DAF-11 may be activated directly or indirectly via G proteins through GPCR signalling, resulting in an increase in cytosolic cGMP levels that opens the CNG channels.

Possible Caenorhabditis elegans genes, matched automatically to the figure's text: daf-11, gsa-1, gpa-2, gpa-3, tax-2, tax-4, grk-2
